Drug: Chrysanthemum flower (JP18)
KEGG drug D06704

[Properties]
Source: Chrysanthemum morifolium, Chrysanthemum indicum
Component: Luteolin, Kikkanol A, Kikkanol B, Kikkanol C, Kikkanol D, Kikkanol E, Kikkanol F, Apigenin 7-glucoside, Acacetin-7-rhamnoglucoside, Chrysanthemol, 1-octen-3-ol 3-O-beta-D-xylopyranosyl(1->6)-beta-D-glucopyranoside, trans-Carane-trans-2-ol, 2,2,4-Trimethyl-3-cyclohexene-1-carboxylic acid, Chrysanthetriol, Adenine, Indicumenone, Choline, Bornyl acetate, Fructose, Chrysantherol, Glucose, Handelin, Sucrose, Sabinene, Camphor, Arabinose, Galactose, Adenosine, Rhamnose, Apigenin, Ribose

[Efficacy]
Antidote, Anti-inflammatory, Antipyretic

[Classification]
Therapeutic category of drugs in Japan > 5  Crude drugs and Chinese medicine formulations > 51  Crude drugs > 510  Crude drugs > 5100  Crude drugs
Risk category of Japanese OTC drugs > Third-class OTC drugs > Crude drugs > Chrysanthemum flower
Traditional Chinese Medicine in Japan > Crude drugs > Diaphoretic drugs > Diaphoretic drugs pungent in flavor and cool in property
Crude drugs > Dicot plants: asterids > Asteraceae (daisy family)
Drugs listed in the Japanese Pharmacopoeia > Crude drugs

[Comment]
Asteraceae (daisy family) Chrysanthemum morifolium, Chrysanthemum indicum capitulum
Major component: Luteolin
Therapeutic category: 5100
Product: D06704<JP>

[Cross-references]
PubChem: 47208355
